MNXR197464: RXN-13393.c

Reaction: 1-[4,5,7,10-tetrahydroxy-3-(3-oxobutanoyl)anthracen-2-yl]pentane-1,2,4-trione + O2 = H(+) + premithramycinone G + H2O
Mass and charge balanced.
Compounds:
- 1-[4,5,7,10-tetrahydroxy-3-(3-oxobutanoyl)anthracen-2-yl]pentane-1,2,4-trione (MNXM1372602; seedM:cpd24320), C23H17O9, charge -1, SMILES CC(=O)C=C([O-])C1=C(O)C2=C(O)C3=C(O)C=C(O)C=C3C=C2C=C1C(=O)C(O)=CC(C)=O
- O2 (MNXM735438; chebi:15379), O2, charge 0, SMILES O=O
- H(+) (MNXM1; mnx:PROTON), H, charge 1, SMILES [H+]
- premithramycinone G (MNXM98910; metacycM:CPD-14366), C23H14O10, charge -2, SMILES CC(=O)CC(=O)C1(O)C2=CC3=C(C(=O)C4=C(C=C([O-])C=C4O)C3=O)C(O)=C2C([O-])=C1C(C)=O
- H2O (WATER; mnx:WATER), H2O, charge 0, SMILES [H]O[H]

The same reaction in each source database:
- ModelSEED rxn23642 (RXN-13393.c): O2 + 1-[4,5,7,10-tetrahydroxy-3-(3-oxobutanoyl)anthracen-2-yl]pentane-1,2,4-trione = H2O + premithramycinone G
